ING3 (inhibitor of growth family member 3)
Homo sapiens, PhosphoSitePlus regulatory sites

Protein type: Transcription, coactivator/corepressor
UniProt: Q9NXR8

Modified sites with a known effect (1):
- K96 ubiquitylation: LVDRHLRkLDQELAK | domain ING | function: protein degradation; molecular association, regulation | process: cell cycle regulation; carcinogenesis, induced; apoptosis, inhibited | protein binding: SKP2 (induced) | PMID 19935701
